Organism: Saccharomyces cerevisiae S288C

Components:
MOB2 (CBK1 kinase activator protein MOB2, UniProt P43563)
CBK1 (Serine/threonine-protein kinase CBK1, UniProt P53894)

EC: 2.7.11.1
Rhea reactions: RHEA:46608, RHEA:17989
PDB structures: 4LQQ, 4LQP, 4LQS
Evidence: physical interaction evidence used in manual assertion (ECO:0000353); intact:EBI-16157345
References: PMID 25966461

Complex: CBK1-MOB2 kinase complex
Complex Portal accession: CPX-1684
Also called: CBK1-MOB2

Required for the final event of cell division, destruction of an extracellular septum that forms between mother and daughter cells during cytokinesis. Plays a role in the RAM pathway which regulates the ACE2 (P21192) transcription factor, which turns on expression of septum-destroying hydrolases and plays a role in the polarized morphogenesis of bud site selection, bud development, and cell separation. The complex is ctivated by the hippo-like kinase KIC1 (P38692).

Properties: MOB2 binding creates a novel binding pocket that participates in the formation of the active state of NDR/LATS kinases after they are phosphorylated by MST/hippo kinases.

Gene Ontology: septum digestion after cytokinesis (GO:0000920); establishment or maintenance of cell polarity (GO:0007163); ATP binding (GO:0005524); serine/threonine protein kinase complex (GO:1902554); cellular bud tip (GO:0005934); cellular bud neck (GO:0005935); nucleus (GO:0005634); protein kinase activator activity (GO:0030295)